MNXR196871: cyanidin 3-O-glucoside-7-O-(6-O-(4-O-(glucosyl)-oxybenzoyl)-glucoside) acyltransferase

Reaction: D-glucose (MNXM1364061) + cyanidin 3-O-glucoside-7-O-(6-O-(4-O-(6-O-(p-hydroxybenzoyl)-glucosyl)-oxybenzoyl)-glucoside) (MNXM1368270) = cyanidin 3-O-glucoside-7-O-(6-O-(4-O-(glucosyl)-oxybenzoyl)-glucoside) (MNXM1368228) + 1-O-(4-hydroxybenzoyl)-beta-D-glucose (MNXM146047)
Mass and charge balanced.
Compounds:
- D-glucose (MNXM1364061; chebi:4167), C6H12O6, charge 0, SMILES OC[C@H]1OC(O)[C@H](O)[C@@H](O)[C@@H]1O
- cyanidin 3-O-glucoside-7-O-(6-O-(4-O-(6-O-(p-hydroxybenzoyl)-glucosyl)-oxybenzoyl)-glucoside) (MNXM1368270; metacycM:CPD-16604), C47H48O25, charge 0, SMILES O=C(OC[C@H]1O[C@@H](OC2=CC=C(C(=O)OC[C@H]3O[C@@H](OC4=CC([O-])=C5C=C(O[C@@H]6O[C@H](CO)[C@@H](O)[C@H](O)[C@H]6O)C(C6=CC=C(O)C(O)=C6)=[O+]C5=C4)[C@H](O)[C@@H](O)[C@@H]3O)C=C2)[C@H](O)[C@@H](O)[C@@H]1O)C1=CC=C(O)C=C1
- cyanidin 3-O-glucoside-7-O-(6-O-(4-O-(glucosyl)-oxybenzoyl)-glucoside) (MNXM1368228; metacycM:CPD-16603), C40H44O23, charge 0, SMILES O=C(OC[C@H]1O[C@@H](OC2=CC([O-])=C3C=C(O[C@@H]4O[C@H](CO)[C@@H](O)[C@H](O)[C@H]4O)C(C4=CC=C(O)C(O)=C4)=[O+]C3=C2)[C@H](O)[C@@H](O)[C@@H]1O)C1=CC=C(O[C@@H]2O[C@H](CO)[C@@H](O)[C@H](O)[C@H]2O)C=C1
- 1-O-(4-hydroxybenzoyl)-beta-D-glucose (MNXM146047; chebi:145301), C13H16O8, charge 0, SMILES O=C(O[C@@H]1O[C@H](CO)[C@@H](O)[C@H](O)[C@H]1O)C1=CC=C(O)C=C1
EC numbers: 2.3.1

The same reaction in each source database:
- MetaCyc RXN-15374 (cyanidin 3-O-glucoside-7-O-(6-O-(4-O-(glucosyl)-oxybenzoyl)-glucoside) acyltransferase): cyanidin 3-O-glucoside-7-O-(6-O-(4-O-(glucosyl)-oxybenzoyl)-glucoside) + 1-O-4-hydroxybenzoyl-beta-D-glucose => cyanidin 3-O-glucoside-7-O-(6-O-(4-O-(6-O-(p-hydroxybenzoyl)-glucosyl)-oxybenzoyl)-glucoside) + D-glucopyranose
